Organism: Blastomyces dermatitidis ER-3
EC: 4.2.3.4, 2.5.1.19, 2.7.1.71, 4.2.1.10, 1.1.1.25
Specific function: The AROM polypeptide catalyzes 5 consecutive enzymatic reactions in prechorismate polyaromatic amino acid biosynthesis.
Domains: SKI (PF01202), Shikimate_dh_N (PF08501), DHQ_synthase (PF01761), DHquinase_I (PF01487), EPSP_synthase (PF00275)

Associated metabolites:
D-Erythrose

Pathways:
chorismate biosynthesis

Gene Ontology:
Biological process: cellular amino acid biosynthetic process; aromatic amino acid family biosynthetic process; chorismate biosynthetic process
Cellular component: cytoplasm
Molecular function: metal ion binding; ATP binding; shikimate kinase activity; 3-dehydroquinate dehydratase activity; 3-dehydroquinate synthase activity; 3-phosphoshikimate 1-carboxyvinyltransferase activity; shikimate 3-dehydrogenase (NADP+) activity

References:
PMID 26439490

Protein: Pentafunctional AROM polypeptide (UniProt C5G8R4, HMDBP12866)